Regulon: SahR regulon
Organism: Geobacter lovleyi SZ
Source: RegPrecise 3
Regulator type: Transcription factor
Regulation mode: repressor
Size: 2 genes in 1 operons
Method: comparative genomics reconstruction; positions are relative to the first gene's start codon
Biological process: Methionine metabolism
Effector: S-adenosylhomocysteine
Regulator family: ArsR
Regulator locus tag: Glov_0357
Regulog: SahR - Desulfuromonadales

Regulated operons:
Operon sahR-ahcY
  Site: ATATCAAGAAAAGTTGATAT at -43 (score 6.1)
  sahR (Glov_0357): Transcriptional regulator of methionine metabolism, ArsR family
  ahcY (Glov_0356): Adenosylhomocysteinase (EC 3.3.1.1)
